Organism: Homo sapiens
Source: MitoCarta3.0 (Rath et al. 2021, PMID:33174596)

Members (3):
- AIFM1 (apoptosis inducing factor mitochondria associated 1): (inner membrane)
- CHCHD4 (coiled-coil-helix-coiled-coil-helix domain containing 4): (intermembrane space)
- GFER (growth factor, augmenter of liver regeneration): (intermembrane space)

Mitochondrial pathway: MIA40
Parent terms: is a Protein import and sorting
